Pathway figure: Reaction Catalyzed by GenK, a Cobalamin-Dependent Radical S-Adenosyl-L-methionine Methyltransferase in the Biosynthetic Pathway of Gentamicin, Proceeds with Retention of Configuration
Paper: Reaction Catalyzed by GenK, a Cobalamin-Dependent Radical S-Adenosyl-L-methionine Methyltransferase in the Biosynthetic Pathway of Gentamicin, Proceeds with Retention of Configuration. Hak Joong Kim, et al. J Am Chem Soc. ;139(45):16084-16087. PMC5831329, S2

Caption: a(A) Methylation occurs at C6′ of 16 by radical-mediated methyl transfer. (B) Methylation occurs at C6′ via SN2-type chemistry involving a ketyl radical anion intermediate 17/18 as the nucleophile. (C) Same as mechanism B, except the product radical 19 is quenched by reclaiming a hydrogen atom from 5′-dAdo (13) to regenerate SAM (1).
